Transketolase-like protein 1 (gene TKTL1, UniProt Q2NL26, BMDBP00607)

Organism: Bos taurus
Type: enzyme
EC: 2.2.1.1
General function: Energy production and conversion
Specific function: Catalyzes the transfer of a two-carbon ketol group from a ketose donor to an aldose acceptor, via a covalent intermediate with the cofactor thiamine pyrophosphate.

Associated metabolites:
Xylulose 5-phosphate; D-Sedoheptulose 7-phosphate; Thiamine pyrophosphate; D-Ribose 5-phosphate